carotene epsilon-hydroxylase
Rhea reaction RHEA:30399

Enzyme classification: EC 1.14.14.158, carotene epsilon-hydroxylase
Equation: alpha-carotene + reduced [NADPH--hemoprotein reductase] + O2 = alpha-cryptoxanthin + oxidized [NADPH--hemoprotein reductase] + H2O + H(+)
Left side:
- alpha-carotene [α-carotene]: CHEBI:28425; formula C40H56, charge 0; SMILES CC1=CCCC(C)(C)C1/C=C/C(C)=C/C=C/C(C)=C/C=C/C=C(C)/C=C/C=C(C)/C=C/C1=C(C)CCCC1(C)C
- reduced [NADPH--hemoprotein reductase]: GENERIC:11964; reactive part FMNH2 (CHEBI:57618)
- O2 [dioxygen]: CHEBI:15379; formula O2, charge 0; SMILES O=O
Right side:
- alpha-cryptoxanthin [α-cryptoxanthin]: CHEBI:10223; formula C40H56O, charge 0; SMILES CC1=C[C@H](O)CC(C)(C)[C@H]1/C=C/C(C)=C/C=C/C(C)=C/C=C/C=C(C)/C=C/C=C(C)/C=C/C1=C(C)CCCC1(C)C
- oxidized [NADPH--hemoprotein reductase]: GENERIC:11965; reactive part FMN (CHEBI:58210)
- H2O [water]: CHEBI:15377; formula H2O, charge 0; SMILES O
- H(+) [hydron]: CHEBI:15378; formula H, charge 1; SMILES [H+]
Reaction SMILES (left to right): CC1=CCCC(C)(C)C1/C=C/C(C)=C/C=C/C(C)=C/C=C/C=C(C)/C=C/C=C(C)/C=C/C1=C(C)CCCC1(C)C.CC1=C(C)C=C2C(=C1)NC1=C(NC(=O)NC1=O)N2C[C@H](O)[C@H](O)[C@H](O)COP(=O)([O-])[O-].O=O>>CC1=C[C@H](O)CC(C)(C)[C@H]1/C=C/C(C)=C/C=C/C(C)=C/C=C/C=C(C)/C=C/C=C(C)/C=C/C1=C(C)CCCC1(C)C.CC1=C(C)C=C2C(=C1)/N=C1/C(=O)[N-]C(=O)N=C1N2C[C@H](O)[C@H](O)[C@H](O)COP(=O)([O-])[O-].[H]O[H].[H+]
Status: approved, chemically balanced.
Gene Ontology function: GO:0072374 carotene epsilon hydroxylase activity
Cross-references: MetaCyc RXN-12226; KEGG R07850

Enzymes curated in Swiss-Prot (1 proteins, 1 organisms):
- Arabidopsis thaliana (Mouse-ear cress): CYP97C1, Carotene epsilon-monooxygenase, chloroplastic (Q6TBX7)

Literature: PMID:14709673, PMID:28858245, PMID:8837513, PMID:26030746, PMID:21450689, PMID:19147649
